Glycolysis in Crithidia fasciculata

Class: Carbohydrate degradation

Sub-pathway: pyruvate from D-glyceraldehyde 3-phosphate
Step 1 of 5: Glyceraldehyde-3-phosphate dehydrogenase, glycosomal, gene GAPDG, UniProt O96423, EC 1.2.1.12
  D-glyceraldehyde 3-phosphate + phosphate + NAD(+) = (2R)-3-phospho-glyceroyl phosphate + NADH + H(+) [RHEA:10300]
  Location: Glycosome
Step 2 of 5: Phosphoglycerate kinase, glycosomal, gene PGKA, UniProt P25055, EC 2.7.2.3
  (2R)-3-phosphoglycerate + ATP = (2R)-3-phospho-glyceroyl phosphate + ADP [RHEA:14801]
  Cofactors: Mg(2+)
  Location: Glycosome
Step 2 of 5: Phosphoglycerate kinase, cytosolic, gene PGKB, UniProt P08966, EC 2.7.2.3
  (2R)-3-phosphoglycerate + ATP = (2R)-3-phospho-glyceroyl phosphate + ADP [RHEA:14801]
  Cofactors: Mg(2+)
  Location: Cytoplasm
Step 2 of 5: Phosphoglycerate kinase, glycosomal, gene PGKC, UniProt P08967, EC 2.7.2.3
  (2R)-3-phosphoglycerate + ATP = (2R)-3-phospho-glyceroyl phosphate + ADP [RHEA:14801]
  Cofactors: Mg(2+)
  Location: Glycosome
